Candidate Homo sapiens genes, from OCR of the figure and alias matching: NDUFAB1, RBM14, HAO1, MAL, MFAP1, PTCRA, AZIN2, CIT, WDTC1, PAEP

Caption: Simplified metabolic pathways of acetone biosynthesis by engineered E. coli strain using acetate as carbon source under aerobic condition. Blue arrows represent acetate assimilation pathway, green arrows for acetone synthesis, orange arrows for futile cycle and purple arrows for tricarboxylic acid cycle. Four plasmids containing the acetone biosynthesis pathways were constructed and investigated
Paper: Metabolic engineering of Escherichia coli carrying the hybrid acetone-biosynthesis pathway for efficient acetone biosynthesis from acetate. Hao Yang, et al. Microb Cell Fact. 2019;18:6. PMC6330746, F1
Pathway figure: Simplified metabolic pathways of acetone biosynthesis
